Organism: Paracoccidioides brasiliensis
EC: 4.2.3.4, 2.5.1.19, 2.7.1.71, 4.2.1.10, 1.1.1.25
Specific function: The AROM polypeptide catalyzes 5 consecutive enzymatic reactions in prechorismate polyaromatic amino acid biosynthesis.
Domains: SKI (PF01202), Shikimate_dh_N (PF08501), DHQ_synthase (PF01761), DHquinase_I (PF01487), EPSP_synthase (PF00275)

## Associated metabolites
D-Erythrose

## Pathways
chorismate biosynthesis

## Gene Ontology
Biological process: cellular amino acid biosynthetic process; aromatic amino acid family biosynthetic process; chorismate biosynthetic process
Cellular component: cytoplasm
Molecular function: metal ion binding; ATP binding; shikimate kinase activity; 3-dehydroquinate dehydratase activity; 3-dehydroquinate synthase activity; 3-phosphoshikimate 1-carboxyvinyltransferase activity; shikimate 3-dehydrogenase (NADP+) activity

## References
PMID 22046142

Protein: Pentafunctional AROM polypeptide (UniProt C0S433, HMDBP12932)